Pathway figure: Working model describing the different effects on PDI-A3 and HSP-60 phosphorylation due to PDGFRB knock-down
Paper: Ribozyme-mediated gene knock down strategy to dissect the consequences of PDGF stimulation in vascular smooth muscle cells. Caterina Lande, et al. BMC Res Notes. 2012;5:268-268. PMC3393606, F6

Caption: Working model describing the different effects on PDI-A3 and HSP-60 phosphorylation due to PDGFR-β knock-down. Ribozyme might impair the β-β and α-β dimer formations decreasing the opportunities of PDGF-BB binding. This inhibition might reduce (if not abolish) the PDGFR-β signaling pathway and conversely increase the PDGFR-α pathway
